Automatic matches of the figure's words to Homo sapiens gene names (unchecked): GCAT, GC, C5
Automatic matches of the figure's words to Mus musculus gene names (unchecked): Gcat, lg, Gc, ag

Caption: Schematic drawing of the asymmetric specificity of the EndoMS-dependent MMR system and asymmetric occurrence of replication errors. The origin of transition mutations was considered (G:C → A:T transitions; upper panel and A:T → G:C transitions; lower panel). The cases of C → T and A → G mutations in the leading strand are shown on the left side, and the cases of G → A and T → C mutations in the leading strand side are shown on the right side. Possible replication errors (mismatches) leading to each mutation during lagging (Lg)- and leading (Ld)-strand synthesis are shown in the upper and lower parts of each panel, respectively. The direction of DNA synthesis is indicated by a red arrow, and the nascent strand is indicated by red letters. Replication errors targeted by EndoMS-dependent pathway are indicated by a green box.
Paper: Bacterial EndoMS/NucS acts as a clamp-mediated mismatch endonuclease to prevent asymmetric accumulation of replication errors. Norihiko Takemoto, et al. Nucleic Acids Res. 2018 Jul 6;46(12):6152-6165. PMC6159521, F4
Pathway figure: Schematic drawing of the asymmetric specificity of the EndoMS-dependent MMR system and asymmetric occurrence of replication errors
